phellopterin
Mus musculus, Comparative Toxicogenomics Database, MeSH C104601

Phellopterin results in decreased expression of protein:
- Clec5a, Mki67 (PMID 37708916)
